# surface film
Organism: Homo sapiens
Source: Ramilowski location, location

Members (5):
- SFTPA1, SFTPA2, SFTPB, SFTPC, SFTPD